# CDK1
Organism: Homo sapiens

Complexes listed under this subunit:
1. CDK1, CCNB3 [KEGG-MEDICUS]
2. CDK1, CCNB1, CKS1B, ESPL1 [PDB; PDB:7nj0]
3. CDK1 x4, CKS2 x4 [PDB; PDB:6gu6, PDB:6gu7]
4. CDK1 x4, CKS1B x4 [Havugimana2012, PDB; PDB:4yc6]
5. ESPL1-CDC2 complex: CDK1, ESPL1 [CORUM, Compleat; PMID 15989971]
6. Cyclin A1-CDK1 complex: CDK1, CCNA1 [ComplexPortal; PMID 14755292]
7. CDKN1A-TP53-CDK1-PCNA complex: TP53, CDK1, CDKN1A [CORUM; PMID 7624128]
8. CDK1-CCNB1-CCNF complex: CDK1, CCNB1, CCNF [CORUM, Compleat; PMID 10716937]
9. CDC2-CCNB1-PTCH1 complex: CDK1, CCNB1, PTCH1 [CORUM, Compleat; PMID 11331587]
10. RalBP1-CDC2-CCNB1 complex: CDK1, CCNB1, RALBP1 [CORUM, Compleat; PMID 12775724]
11. CyclinA2/CDK1: CDK1, CCNA2 [CORUM, Compleat, ComplexPortal, SIGNOR, SPIKE; PMID 14755292, 8423786]
12. CCNB2-CDC2 complex: CCNB2, CDK1 [CORUM, Compleat, ComplexPortal, KEGG-MEDICUS; PMID 8070405, 14755292]
13. CDK1 x2, CCNB1 x2, CKS2 x2 [PDB; PDB:5lqf, PDB:5hq0, PDB:4yc3, PDB:4y72, PDB:6gu4, PDB:6gu2, PDB:6gu3]
14. CyclinB/CDK1: CDK1, CCNB1 [CORUM, Compleat, ComplexPortal, KEGG-MEDICUS, SIGNOR, SPIKE; PMID 17495531, 8070405, 14755292]
15. RC complex during G2/M-phase of cell cycle: CDK1, PARP1, POLA1, TOP1, CCNB1, RPA2, CCNA2, RPA1, POLD1, RPA3, RFC2, RFC1, POLE [CORUM, Compleat; PMID 12006500]